Olfr527 (MGI:MGI:3030361)
Organism: Mus musculus
Type: Gene Ontology causal activity model

Annotated activities:
- Or12j2 acts causally upstream of or within sensory perception of smell [sequence alignment: PMID 14611657]
- Or12j2 acts causally upstream of or within G protein-coupled receptor signaling pathway [sequence alignment: PMID 14611657]
- Or12j2 has olfactory receptor activity [sequence alignment: PMID 14611657]
Other statements:
- Or12j2 (located in membrane) [sequence alignment: PMID 14611657]